Organism: Salmonella typhi

Member: GTP 3',8-cyclase, gene moaA (STY0836), UniProt P65387, EC 4.1.99.22
  GTP + AH2 + S-adenosyl-L-methionine = (8S)-3',8-cyclo-7,8-dihydroguanosine 5'-triphosphate + 5'-deoxyadenosine + L-methionine + A + H(+) [RHEA:49576]
  Cofactors: [4Fe-4S] cluster
  Evidence for the pathway: by sequence model
Member: Cyclic pyranopterin monophosphate synthase, gene moaC (STY0838), UniProt Q8Z887, EC 4.6.1.17
  (8S)-3',8-cyclo-7,8-dihydroguanosine 5'-triphosphate = cyclic pyranopterin phosphate + diphosphate [RHEA:49580]
  Function: Catalyzes the conversion of (8S)-3',8-cyclo-7,8-dihydroguanosine 5'-triphosphate to cyclic pyranopterin monophosphate (cPMP).
  Evidence for the pathway: by sequence model
Member: Molybdopterin synthase catalytic subunit, gene moaE (STY0840), UniProt P65399, EC 2.8.1.12
  2 [molybdopterin-synthase sulfur-carrier protein]-C-terminal-Gly-aminoethanethioate + cyclic pyranopterin phosphate + H2O = molybdopterin + 2 [molybdopterin-synthase sulfur-carrier protein]-C-terminal Gly-Gly + 2 H(+) [RHEA:26333]

Pathway: molybdopterin biosynthesis (cofactor biosynthesis) in Salmonella typhi.
